SLC6A20 (Homo sapiens): relations recorded in Comparative Toxicogenomics Database

SLC6A20 is affected by 17beta-estradiol [PMID 23019147]; Arsenic [PMID 25304211]; O-methyleugenol [PMID 32234424]; Resveratrol [PMID 23557933]; S-(1,2-dichlorovinyl)-L-cysteine [PMID 35811015]; aflatoxin B1 [PMID 27153756]; aristolochic acid A [PMID 33212167]; benzo[a]pyrene [PMID 21839799, 27901495, 32234424]; beta-naphthoflavone [PMID 19737606]; bisphenol A [PMID 31601247]; cadmium atom [PMID 35301059]; cannabidiol [PMID 31518892]; cyclosporin A [PMID 27989131]; fonofos [PMID 22847954]; fulvestrant [PMID 31601247]; hydrogen peroxide [PMID 20044591]; paracetamol [PMID 26690555]; parathion [PMID 22847954]; permethrin [PMID 37047231]; rifampicin [PMID 27199754]; sodium arsenite [PMID 34032870]; terbufos [PMID 22847954]; zoledronic acid [PMID 24714768].